A human signalling or metabolic network element (an asterisk marks a variant)

## Definition
Cholesterol -- (CYP7A1,CYP7B1,CYP39A1) >> HSD3B7 >> CYP8B1 >> AKR1D1 >> AKR1C4 >> CYP27A1 >> SLC27A5 >> AMACR*

## Steps
Step 1: Cholesterol is processed by (CYP7A1,CYP7B1,CYP39A1), then HSD3B7, then CYP8B1, then AKR1D1, then AKR1C4, then CYP27A1, then SLC27A5.
Step 2: The mutant AMACR* fails to act on the product of SLC27A5.

## Variants
- 23600v2 (AMACR*)  AMACR deficiency

## Metabolites
- Cholesterol (C00187)

## Genes
- CYP7A1; cytochrome P450 family 7 subfamily A member 1 (GeneID 1581)
- CYP7B1; cytochrome P450 family 7 subfamily B member 1 (GeneID 9420)
- CYP39A1; cytochrome P450 family 39 subfamily A member 1 (GeneID 51302)
- HSD3B7; hydroxy-delta-5-steroid dehydrogenase, 3 beta- and steroid delta-isomerase 7 (GeneID 80270)
- CYP8B1; cytochrome P450 family 8 subfamily B member 1 (GeneID 1582)
- AKR1D1; aldo-keto reductase family 1 member D1 (GeneID 6718)
- AKR1C4; aldo-keto reductase family 1 member C4 (GeneID 1109)
- CYP27A1; cytochrome P450 family 27 subfamily A member 1 (GeneID 1593)
- SLC27A5; solute carrier family 27 member 5 (GeneID 10998)
- AMACR; alpha-methylacyl-CoA racemase (GeneID 23600)

Name of this network: AMACR deficiency in bile acid biosynthesis
KEGG network element N00807, Homo sapiens
Type: Variant

## Network maps
- Bile acid biosynthesis (nt06022)

## Diseases
- Congenital bile acid synthesis defect (H00628)

## References
- Ferdinandusse S et al. Mutations in the gene encoding peroxisomal alpha-methylacyl-CoA racemase cause adult-onset sensory motor neuropathy. Nat Genet 24:188-91 (2000) doi:10.1038/72861
